# Sertraline
KEGG drug group DG00945

Class:
- Neuropsychiatric agent
- DG01659  Selective serotonin reuptake inhibitor (SSRI)
- Metabolizing enzyme substrate
- DG02919  CYP2B6 substrate
- DG01642  CYP2C9 substrate
- DG01639  CYP2C19 substrate
- DG01633  CYP3A/CYP3A4 substrate
- DG02913  CYP3A4 substrate

Members:
- D02360  Sertraline (INN)
- D00825  Sertraline hydrochloride (JAN/USP)  <JP/US>

Comment:
- ATC code: N06AB06
